Pathway figure: Bile acid signaling in lipid metabolism: Metabolomic and lipidomic analysis of lipid and bile acid markers linked to anti-obesity and anti-diabetes in mice
Paper: Bile acid signaling in lipid metabolism: Metabolomic and lipidomic analysis of lipid and bile acid markers linked to anti-obesity and anti-diabetes in mice. Yunpeng Qi, et al. Biochim Biophys Acta. ;1851(1):19-29. PMC4219936, F2
Text mining of the figure suggests these Homo sapiens genes: TLR4, IL1B, FGF19, S1PR2, SPHK1, PDK1, SPHK2, CYP7A1, DR1
Text mining of the figure suggests these Mus musculus genes: Tlr4, Fgf15, pma, S1pr2, Sphk1, Pdk1, Sphk2, Cyp7a1, Dr1

Caption: Bile acids activate FXR, TGR5 and cell signaling pathways to inhibit CYP7A1 and CYP8B1 gene transcription. 1) Hepatic FXR/SHP pathway: bile acid activated-FXR induces SHP, which inhibits HNF4α and LRH-1 trans-activation of CYP7A1 and CYP8B1 gene transcription in hepatocytes. Bile acid response element binds HNF4α and LRH-1. 2) Intestinal FXR/FGF19/FGFR4 pathway: in the intestine, FXR induces FGF15 (mouse) /FGF19 (human), which is secreted into portal circulation to activate FGF receptor 4 (FGFR4) in hepatocytes. FGFR4 signaling stimulates JNK1/2 and ERK1/2 pathways of MAPK signaling to inhibit CYP7A1 gene transcription by phosphorylation and inhibition of HNF4α binding activity. 3) FXR-independent signaling pathways: Conjugated bile acids activate PKCs, which activate the MAPK pathways to inhibit CYP7A1. Bile acids also activate insulin receptor (IR) signaling IRS/PI3K/PDK1/AKT, possibly via activation of epidermal growth factor receptor (EGFR) signaling, MAPKs (MEK, MEKK), to inhibit CYP7A1 gene transcription. The secondary bile acid TLCA activates TGR5 signaling in Kupffer cells. TGR5 signaling may regulate CYP7A1 by an unknown mechanism. TCA activates sphingosine-1-phosphate (S1P) receptor 2 (S1PR2), which may activate AKT and ERK1/2 to inhibit CYP7A1. S1P kinase 1 (Sphk1) phosphates sphingosine (Sph) to S-1-P, which activates S1PR2. On the other hand, nuclear SphK2 interacts with and inhibits histone deacetylase (HDAC1/2) and may induce CYP7A1. The role of S1P, SphK2, and S1PR2 signaling in regulation of bile acid synthesis is not known.
